EC 3.1.3.24, sucrose-phosphate phosphatase (SABIO-RK enzyme)
Other names: sucrose-6F-phosphate phosphohydrolase; sucrose 6-phosphate hydrolase; sucrose-phosphate hydrolase; sucrose-phosphate phosphohydrolase; sucrose-6-phosphatase (incorrect); sucrose-phosphatase (incorrect); sucrose-6-phosphate phosphatase; SPP
Class: Hydrolases > Acting on ester bonds > Phosphoric monoester hydrolases

Reactions measured:
- H2O + Sucrose 6-phosphate <-> Phosphate + Sucrose